MNXR161079: Phospholipid: diacylglycerol acyltransferase (22:6(4Z,7Z,10Z,13Z,16Z,19Z)/20:5(5Z,8Z,11Z,14Z,17Z)/22:6(4Z,7Z,10Z,13Z,16Z,19Z))

Reaction: 1,2-Diacyl-sn-glycerol(22:6(4Z,7Z,10Z,13Z,16Z,19Z)/20:5(5Z,8Z,11Z,14Z,17Z)) (MNXM1091585) + Phosphatidylethanolamine(18:1(9Z)/22:6(4Z,7Z,10Z,13Z,16Z,19Z)) (MNXM1093884) = Triacylglycerol (22:6(4Z,7Z,10Z,13Z,16Z,19Z)/20:5(5Z,8Z,11Z,14Z,17Z)/22:6(4Z,7Z,10Z,13Z,16Z,19Z)) (MNXM1094236) + 1-Oleoylglycerophosphoethanolamine (Delta 9) (MNXM9584)
Not balanced or not checked.

The same reaction in each source database:
- BiGG PLDAGAT_DHA_EPA_DHA_PE_13_c (Phospholipid: diacylglycerol acyltransferase (22:6(4Z,7Z,10Z,13Z,16Z,19Z)/20:5(5Z,8Z,11Z,14Z,17Z)/22:6(4Z,7Z,10Z,13Z,16Z,19Z))): 1-Acyl-sn-glycero-3-phosphoethanolamine (n-C18:1) + Triacylglycerol (22:6(4Z,7Z,10Z,13Z,16Z,19Z)/20:5(5Z,8Z,11Z,14Z,17Z)/22:6(4Z,7Z,10Z,13Z,16Z,19Z)) = 1,2-Diacyl-sn-glycerol(22:6(4Z,7Z,10Z,13Z,16Z,19Z)/20:5(5Z,8Z,11Z,14Z,17Z)) + Phosphatidylethanolamine(18:1(9Z)/22:6(4Z,7Z,10Z,13Z,16Z,19Z))
